phenazine-1-carboxylate biosynthesis

Organisms with evidence: Pseudomonas fluorescens, Pseudomonas aeruginosa, Burkholderia lata
Source: MetaCyc
The source copy stores no step order; order and directions below are inferred from shared metabolites.

Reactions in order:
1. chorismate + L-glutamine <=> (2S)-2-amino-4-deoxy-chorismate + L-glutamate (EC 2.6.1.86; RXN-9028)
   enzyme: 2-amino-4-deoxychorismate synthase [Pseudomonas fluorescens], encoded by phzE (Q51791)
2. (2S)-2-amino-4-deoxy-chorismate + H2O => (5S,6S)-6-amino-5-hydroxycyclohexa-1,3-diene-1-carboxylate + pyruvate (EC 3.3.2.15; RXN-9030)
   enzyme: 2-amino-4-deoxychorismate hydrolase [Pseudomonas aeruginosa], encoded by phzD (PA4213)
3. (5S,6S)-6-amino-5-hydroxycyclohexa-1,3-diene-1-carboxylate => (1R,6S)-6-amino-5-oxocyclohex-2-ene-1-carboxylate (EC 5.3.3.17; RXN-9031)
   enzyme: trans-2,3-dihydro-3-hydroxy-anthranilate isomerase [Pseudomonas fluorescens], encoded by phzF (Q51792)
4. 2 (1R,6S)-6-amino-5-oxocyclohex-2-ene-1-carboxylate => (1R,5aS,6R)-4a-hydroxy-1,4,4a,5,5a,6,9,10a-octahydrophenazine-1,6-dicarboxylate + H2O + 2 H+ (RXN-17683)
   enzyme: PhzA/B [Burkholderia lata], encoded by phzA/B (Q396C9)
5. (1R,5aS,6R)-4a-hydroxy-1,4,4a,5,5a,6,9,10a-octahydrophenazine-1,6-dicarboxylate => (1R,6R)-1,4,5,5a,6,9-hexahydrophenazine-1,6-dicarboxylate + H2O (RXN-17684)
   enzyme: PhzA/B [Burkholderia lata], encoded by phzA/B (Q396C9)
6. (1R,6R)-1,4,5,5a,6,9-hexahydrophenazine-1,6-dicarboxylate + oxygen + H+ => (1R,10aS)-1,4,10,10a-tetrahydrophenazine-1-carboxylate + hydrogen peroxide + CO2 (RXN-17689; spontaneous)
7. (1R,10aS)-1,4,10,10a-tetrahydrophenazine-1-carboxylate <=> (1R)-1,4,5,10-tetrahydrophenazine-1-carboxylate (RXN-17692; spontaneous)
8. (1R)-1,4,5,10-tetrahydrophenazine-1-carboxylate + oxygen => (10aS)-10,10a-dihydrophenazine-1-carboxylate + hydrogen peroxide (EC 1.10.3.16; RXN-17693)
   enzyme: (1R)-1,4,5,10-tetrahydrophenazine-1-carboxylate oxidase [Pseudomonas fluorescens], encoded by phzG (Q51793); cofactors: FMN
9. (1R,10aS)-1,4,10,10a-tetrahydrophenazine-1-carboxylate + oxygen => (10aS)-10,10a-dihydrophenazine-1-carboxylate + hydrogen peroxide (EC 1.10.3.16; RXN-17690)
   enzyme: (1R,10aS)-1,4,10,10a-tetrahydrophenazine-1-carboxylate oxidase [Pseudomonas fluorescens], encoded by phzG (Q51793); cofactors: FMN
   follows step 6
10. (10aS)-10,10a-dihydrophenazine-1-carboxylate => 5,10-dihydrophenazine-1-carboxylate (RXN-17691; spontaneous)
   follows step 8
11. 5,10-dihydrophenazine-1-carboxylate + oxygen => phenazine-1-carboxylate + hydrogen peroxide (RXN-17694; spontaneous)
12. (1R,6R)-1,4,5,5a,6,9-hexahydrophenazine-1,6-dicarboxylate + oxygen => (1R,10aS)-1,4,10,10a-tetrahydrophenazine-1,6-dicarboxylate + hydrogen peroxide (EC 1.10.3.16; RXN-12021)
   enzyme: (1R,6R)-1,4,5,5a,6,9-hexahydrophenazine-1,6-dicarboxylate oxidase [Pseudomonas fluorescens], encoded by phzG (Q51793); cofactors: FMN
   follows step 5
13. (1R,10aS)-1,4,10,10a-tetrahydrophenazine-1,6-dicarboxylate + oxygen => (5aS)-5,5a-dihydrophenazine-1,6-dicarboxylate + hydrogen peroxide (EC 1.10.3.16; RXN-17685)
   enzyme: ((1R,10aS)-1,4,10,10a-tetrahydrophenazine-1,6-dicarboxylate oxidase [Pseudomonas fluorescens], encoded by phzG (Q51793); cofactors: FMN
14. (5aS)-5,5a-dihydrophenazine-1,6-dicarboxylate <=> 5,10-dihydrophenazine-1,6-dicarboxylate (RXN-12020; spontaneous)
15. 5,10-dihydrophenazine-1,6-dicarboxylate + oxygen => phenazine-1,6-dicarboxylate + hydrogen peroxide (RXN-17687; spontaneous)
16. (1R)-1,4,5,10-tetrahydrophenazine-1-carboxylate + oxygen + H+ => 5,10-dihydrophenazine + hydrogen peroxide + CO2 (RXN-17695; spontaneous)
   follows step 7
17. 5,10-dihydrophenazine + oxygen => phenazine + hydrogen peroxide (RXN-17696; spontaneous)

Genes (5): phzE, phzD, phzF, phzA/B, phzG

Identifier: PWY-5770
Pathway class: Antibiotic Biosynthesis
Expected taxonomic range: Methanosarcina; Gammaproteobacteria; Betaproteobacteria; Actinobacteria
Key reactions: trans-2,3-dihydro-3-hydroxy-anthranilate isomerase
